KIN (Homo sapiens): relations recorded in Comparative Toxicogenomics Database

KIN is affected by 2-palmitoylglycerol [PMID 37199045]; Gold [PMID 25523186]; Lactic Acid [PMID 30851411]; benzo[a]pyrene diol epoxide I [PMID 19150397]; caffeine [PMID 35688186]; copper(II) sulfate [PMID 19549813]; cyclosporin A [PMID 20106945]; dicrotophos [PMID 28302478]; formaldehyde [PMID 20655997]; hydrogen peroxide [PMID 18951874]; theophylline [PMID 18951874]; trichostatin A [PMID 28542535]; volatile organic compound [PMID 20823639].